Type: protein
Organism: Homo sapiens

Curated causal relations that act on it:
TIMELESS (Protein timeless homolog) up-regulates the activity of [this protein] by binding.
  Evidence (PMID 23418588; Chlorocebus aethiops): We performed a detailed molecular characterization of TIM interactions with the core clock protein [this protein] and the DNA damage signal transducer CHK1, and found that the N-terminus of TIM is required for association with both proteins, as well as for homodimerization.

ARNTL (Basic helix-loop-helix ARNT-like protein 1) increases the expression of [this protein] by transcriptional regulation (indirect).
  Evidence (PMID 22750052): Mammalian clocks are primarily based on a transcription and translation feedback loop in which a heterodimeric complex of the transcription factors CLOCK (circadian locomotor output cycles kaput) and BMAL1 (brain and muscle Arnt-like protein 1) activates the expression of its own repressors, the period (PER1-3) and cryptochrome ([this protein],2) proteins.

BMAL1/NPAS2 (complex: CLOCK, NPAS2) increases the expression of [this protein] by transcriptional regulation.
  Evidence (PMID 20817722; Homo sapiens): The mammalian clock is regulated at the cellular level by a transcriptional/translational feedback loop. BMAL1/clock (or NPAS2) heterodimers activate the expression of the period (PER) and cryptochrome (CRY) genes acting as transcription factors directed to the PER and CRY promoters via E-box elements.

CLOCK (Circadian locomoter output cycles protein kaput) increases the expression of [this protein] by transcriptional regulation (indirect).
  Evidence (PMID 22750052): Mammalian clocks are primarily based on a transcription and translation feedback loop in which a heterodimeric complex of the transcription factors CLOCK (circadian locomotor output cycles kaput) and BMAL1 (brain and muscle Arnt-like protein 1) activates the expression of its own repressors, the period (PER1-3) and cryptochrome ([this protein],2) proteins.

CLOCK/BMAL1 (complex: ARNTL, CLOCK) increases the expression of [this protein] by transcriptional regulation (indirect).
  Evidence (PMID 22750052): Mammalian clocks are primarily based on a transcription and translation feedback loop in which a heterodimeric complex of the transcription factors CLOCK (circadian locomotor output cycles kaput) and BMAL1 (brain and muscle Arnt-like protein 1) activates the expression of its own repressors, the period (PER1-3) and cryptochrome ([this protein],2) proteins.

RAI1 (Retinoic acid-induced protein 1) increases the expression of [this protein] by transcriptional regulation (indirect).
  Evidence (PMID 22578325; Mus musculus, hypothalamus): Data further show that haploinsufficiency of RAI1 and Rai1 in SMS fibroblasts and the mouse hypothalamus, respectively, results in the transcriptional dysregulation of the circadian clock and causes altered expression and regulation of multiple circadian genes, including PER2, PER3, [this protein], BMAL1, and others.

AMPK (complex: PRKAB2, PRKAG1, PRKAA2, PRKAA1, PRKAG3, PRKAG2, PRKAB1) down-regulates [this protein] by phosphorylation at Ser71 (ANLRKLNsRLFVIRG); target modified by phosphorylation:Ser71.
  Evidence (PMID 21892142; Homo sapiens): Ampk was shown to regulate the stability of the core clock component [this protein] though phosphorylation of [this protein] ser71, which stimulates the direct binding of the fbox protein fbxl3 to [this protein], targeting it for ubiquitin-mediated degradation

AMPK (complex: PRKAB2, PRKAG1, PRKAA2, PRKAA1, PRKAG3, PRKAG2, PRKAB1) destabilizes [this protein] by phosphorylation at Ser280 (YKKVKKNsSPPLSLY), Ser71 (ANLRKLNsRLFVIRG).
  Evidence (PMID 19833968; Homo sapiens): We demonstrated that the nutrient-responsive adenosine monophosphate-activated protein kinase (AMPK) phosphorylates and destabilizes the clock component cryptochrome 1 ([this protein]). In mouse livers, AMPK activity and nuclear localization were rhythmic and inversely correlated with [this protein] nuclear protein abundance. Stimulation of AMPK destabilized cryptochromes and altered circadian rhythms, and mice in which the AMPK pathway was genetically disrupted showed alterations in peripheral clocks. Phosphorylation of S71 or S280 by AMPK destabilizes [this protein]

PRKAA1 (5'-AMP-activated protein kinase catalytic subunit alpha-1) down-regulates [this protein] by phosphorylation at Ser71 (ANLRKLNsRLFVIRG); acting in AMPK; target modified by phosphorylation:Ser71.
  Evidence (PMID 21892142; Homo sapiens): Ampk was shown to regulate the stability of the core clock component [this protein] though phosphorylation of [this protein] ser71, which stimulates the direct binding of the fbox protein fbxl3 to [this protein], targeting it for ubiquitin-mediated degradation

Regulated entity: CRY1
Identifier: Q16526
Protein name: Cryptochrome-1